Schematic representation of the mevalonate pathway
Temperature and Drug Treatments in Mevalonate Kinase Deficiency: An Ex Vivo Study. Paola Maura Tricarico, et al. Biomed Res Int. 2013;2013:715465. PMC3773414, F1

Schematic representation of the mevalonate pathway. Compounds used in the experiments are indicated along the pathway in bold characters: GOH: geraniol; Typ: Tipifarnib.

Text mining of the figure suggests these Homo sapiens genes: DUSP4
